A human signalling or metabolic network element (an asterisk marks a variant)

## Definition
TSHB // TSHR* // GNAS -> ADCY -> cAMP -> PKA -> (TTF1,TTF2,PAX8,CREB) => TG

## Steps
Step 1: TSHB has lost its interaction with TSHR*.
Step 2: TSHR* has lost its interaction with GNAS.
Step 3: GNAS activates ADCY (ADCY1, ADCY2, ADCY3, ADCY4, ADCY5, ADCY6, ADCY7, ADCY8, ADCY9).
Step 4: ADCY leads to cAMP (3', 5'-Cyclic AMP).
Step 5: cAMP activates PKA (PRKACA+PRKACB+PRKACG).
Step 6: PKA activates (TTF1,TTF2,PAX8,CREB) ((TTF1, TTF2, PAX8, (CREB3, CREB1, ATF2, ATF6B, CREB3L4, ATF4, CREB3L2, CREB3L3, CREB3L1, CREB5))).
Step 7: (TTF1,TTF2,PAX8,CREB) induces expression of TG.

## Variants
* 7253v1 (TSHR*)  TSHR inactivating mutation

## Metabolites
* 3',5'-Cyclic AMP (C00575)

## Genes
* TSHB; thyroid stimulating hormone subunit beta (GeneID 7252)
* TSHR; thyroid stimulating hormone receptor (GeneID 7253)
* GNAS; GNAS complex locus (GeneID 2778)
* ADCY1; adenylate cyclase 1 (GeneID 107)
* ADCY2; adenylate cyclase 2 (GeneID 108)
* ADCY3; adenylate cyclase 3 (GeneID 109)
* ADCY4; adenylate cyclase 4 (GeneID 196883)
* ADCY5; adenylate cyclase 5 (GeneID 111)
* ADCY6; adenylate cyclase 6 (GeneID 112)
* ADCY7; adenylate cyclase 7 (GeneID 113)
* ADCY8; adenylate cyclase 8 (GeneID 114)
* ADCY9; adenylate cyclase 9 (GeneID 115)
* PRKACA; protein kinase cAMP-activated catalytic subunit alpha (GeneID 5566)
* PRKACB; protein kinase cAMP-activated catalytic subunit beta (GeneID 5567)
* PRKACG; protein kinase cAMP-activated catalytic subunit gamma (GeneID 5568)
* TTF1; transcription termination factor 1 (GeneID 7270)
* TTF2; transcription termination factor 2 (GeneID 8458)
* PAX8; paired box 8 (GeneID 7849)
* CREB3; cAMP responsive element binding protein 3 (GeneID 10488)
* CREB1; cAMP responsive element binding protein 1 (GeneID 1385)
* ATF2; activating transcription factor 2 (GeneID 1386)
* ATF6B; activating transcription factor 6 beta (GeneID 1388)
* CREB3L4; cAMP responsive element binding protein 3 like 4 (GeneID 148327)
* ATF4; activating transcription factor 4 (GeneID 468)
* CREB3L2; cAMP responsive element binding protein 3 like 2 (GeneID 64764)
* CREB3L3; cAMP responsive element binding protein 3 like 3 (GeneID 84699)
* CREB3L1; cAMP responsive element binding protein 3 like 1 (GeneID 90993)
* CREB5; cAMP responsive element binding protein 5 (GeneID 9586)
* TG; thyroglobulin (GeneID 7038)

Name of this network: Mutation-inactivated TSHR to TSH-TG signaling pathway
KEGG network element N00784, Homo sapiens
Type: Variant

## Network maps
* TRH-TSH-TH signaling (nt06322)

## Diseases
* Congenital nongoitrous hypothyroidism (CHNG) (H00250)

## References
* Peters C et al. DIAGNOSIS OF ENDOCRINE DISEASE: Congenital hypothyroidism: update and perspectives Eur J Endocrinol 179:R297-R317 (2018) doi:10.1530/EJE-18-0383
* Vono-Toniolo J and Kopp P. Thyroglobulin gene mutations and other genetic defects associated with congenital hypothyroidism. Arq Bras Endocrinol Metabol 48:70-82 (2004) doi:10.1590/S0004-27302004000100009
